Relations of Homo sapiens NEK5 in Comparative Toxicogenomics Database, through Pathway Commons

NEK5 is affected by Aflatoxin B2 alpha [PMID 30157460]; aflatoxin B1 [PMID 30157460]; all-trans-retinoic acid [PMID 33167477]; benzo[a]pyrene [PMID 27901495]; benzo[e]pyrene [PMID 30157460]; fulvestrant [PMID 31601247]; methapyrilene [PMID 30157460]; sunitinib [PMID 31533062]; triclosan [PMID 30510588].